MNXR169213: protein-ribulosamine 3-kinase

Reaction: N(6)-D-ribulosyl-L-lysyl-[protein] (MNXM1090419) + ATP (MNXM3) = N(6)-(3-O-phospho-D-ribulosyl)-L-lysyl-[protein] (MNXM1090420) + ADP (MNXM40333)
Not balanced or not checked.
EC numbers: 2.7.1.172 (protein-ribulosamine 3-kinase)

The same reaction in each source database:
- Rhea 48432: N(6)-D-ribulosyl-L-lysyl-[protein] + ATP = N(6)-(3-O-phospho-D-ribulosyl)-L-lysyl-[protein] + ADP + H(+)
